# IL34
Organism: Homo sapiens

Complexes listed under this subunit:
- IL34 x2 [PDB; PDB:4dke, PDB:4dkf, PDB:4dkc]